Enzyme: 3-amino-5-hydroxybenzoate synthase
EC 4.2.1.144
Class: Lyases > Carbon-oxygen lyases > Hydro-lyases
Systematic name: 5-amino-5-deoxy-3-dehydroshikimate hydro-lyase (3-amino-5-hydroxybenzoate-forming)
Also called: AHBA synthase; rifK (gene name)

Reaction
- 5-amino-5-deoxy-3-dehydroshikimate = 3-amino-5-hydroxybenzoate + H2O

Reactions in KEGG
- 5-Amino-5-deoxy-3-dehydroshikimate <=> 3-Amino-5-hydroxybenzoate + H2O (R06595)

Substrates
- 5-amino-5-deoxy-3-dehydroshikimate

Products
- 3-amino-5-hydroxybenzoate; H2O

Pathways
- Biosynthesis of ansamycins (map01051)
- Biosynthesis of secondary metabolites (map01110)

Comment
- A pyridoxal 5'-phosphate enzyme. The enzyme from the bacterium Amycolatopsis mediterranei participates in the pathway for rifamycin B biosynthesis. The enzyme also functions as a transaminase earlier in the pathway, producing UDP-alpha-D-kanosamine [3].

Orthologs
- 3-amino-5-hydroxybenzoate synthase (rifK, asm24, K16016)

History
- EC 4.2.1.144 created 2013

References
- Kim CG et al. 3-Amino-5-hydroxybenzoic acid synthase, the terminal enzyme in the formation of the precursor of mC7N units in rifamycin and related antibiotics. J Biol Chem 273:6030-40 (1998) PMID:9497318
- Eads JC et al. Crystal structure of 3-amino-5-hydroxybenzoic acid (AHBA) synthase. Biochemistry 38:9840-9 (1999) PMID:10433690
- Floss HG et al. The biosynthesis of 3-amino-5-hydroxybenzoic acid (AHBA), the precursor of mC7N units in ansamycin and mitomycin antibiotics: a review. J Antibiot (Tokyo) 64:35-44 (2011) PMID:21081954
